P53 promotes the apoptosis of human colon cancer cell lines by releasing and transferring AIF into the nucleus after the formation of the PAR polymer
Different Roles of Apoptosis and Autophagy in the Development of Human Colorectal Cancer. Giulia Orlandi, et al. Int J Mol Sci. 2023 Jun;24(12). PMC10299161, F3

Mechanism by which p53 promotes the apoptosis of human colon cancer cell lines by releasing and transferring AIF into the nucleus after the formation of the PAR polymer. This death signaling pathway is inhibited by p53 deletion or mutation and protective autophagy is increased by inhibition of AKT. *1, No binding between PAR and AIF; *2, binding between PAR and AIF [AIF, apoptosis-inducing factor; AKT, protein kinase B; NAD, Nicotinamide adenine dinucleotide; p53, protein-53; PAR, poly (ADP-ribose); PARP, poly (ADP-ribose) polymerase]

Automatic matches of the figure's words to Homo sapiens gene names (unchecked): AKT1, AKT2, AKT3, PARP1, COL11A2, PARP2, PARP3, PARP4, PARP6, PARP8, PARP9, PARP10, PARP11, PARP12, PARP14, PARP15, PARP16, TNKS, TNKS2, TIPARP, NR1I2, JTB, TP53, TP63, TP73, AIFM1
